MNXR132840: cytokinin dehydrogenase

Reaction: N-benzyladenine (MNXM1101859) + ubiquinone-0 (MNXM7858) + H2O (WATER) = Reduced acceptor (MNXM1102420) + adenine (MNXM168) + benzaldehyde (MNXM371)
Not balanced or not checked.
Compounds:
- N-benzyladenine (MNXM1101859; chebi:29022), C12H11N5, charge 0, SMILES C1=CC=C(CNC2=NC=NC3=C2N=CN3)C=C1
- ubiquinone-0 (MNXM7858; chebi:27906), C9H10O4, charge 0, SMILES COC1=C(OC)C(=O)C(C)=CC1=O
- H2O (WATER; mnx:WATER), H2O, charge 0, SMILES [H]O[H]
- Reduced acceptor (MNXM1102420; sabiorkM:3063)
- adenine (MNXM168; chebi:16708), C5H5N5, charge 0, SMILES NC1=C2N=CNC2=NC=N1
- benzaldehyde (MNXM371; chebi:17169), C7H6O, charge 0, SMILES O=CC1=CC=CC=C1
EC numbers: 1.5.99.12 (cytokinin dehydrogenase)

The same reaction in each source database:
- SABIO-RK 6638: H2O + 6-Benzylaminopurine + 2,3-Dimethoxy-5-methyl-1,4-benzoquinone = Adenine + Benzaldehyde + Reduced acceptor
